Reaction: Cholesterol ester (from FULLR2) (MNXM10930) + 1-tetradecanoyl-sn-glycero-3-phosphocholine (MNXM60741) = cholesterol (MNXM726122) + phosphatidylcholine(1+) (MNXM726687)
Not balanced or not checked.

The same reaction in each source database:
- BiGG: Cholesterol ester (from FULLR2) + 1-Myristoylglycerophosphocholine = Chsterol c + Phosphatidylcholine (homo sapiens)

Names: Lecithin-Cholesterol Acyltransferase, Formation of 1-Myristoylglycerophosphocholine

Source identifiers: BiGG LCAT10e
MetaNetX MNXR159097
